Uncharacterized ABC transporter ATP-binding protein yejF (yejF, b2180, UniProt P33916)

Organism: Escherichia coli K-12 MG1655
EC: 7.4.2.6
Location: Cytoplasmic
General function: Involved in nucleotide binding
Specific function: Specific function unknown

Gene Ontology
Function: adenyl nucleotide binding; adenyl ribonucleotide binding; ATP binding; ATPase activity; binding; catalytic activity; hydrolase activity; hydrolase activity, acting on acid anhydrides; hydrolase activity, acting on acid anhydrides, in phosphorus-containing anhydrides; nucleoside binding; nucleoside-triphosphatase activity; nucleotide binding; purine nucleoside binding; pyrophosphatase activity
Process: establishment of localization; peptide transport; transport

References
PMID 9278503, PMID 16738553, PMID 9097040